Reaction: 15-oxoprostaglandin E2 (MNXM1619) + H(+) (MNXM1) + NADPH (MNXM738702) = NADP(+) (MNXM5) + prostaglandin E2 (MNXM661)
Mass and charge balanced.
Compounds:
- 15-oxoprostaglandin E2 (MNXM1619; chebi:57400), C20H29O5, charge -1, SMILES CCCCCC(=O)/C=C/[C@H]1[C@H](O)CC(=O)[C@@H]1C/C=C\CCCC(=O)[O-]
- H(+) (MNXM1; mnx:PROTON), H, charge 1, SMILES [H+]
- NADPH (MNXM738702; chebi:57783), C21H26N7O17P3, charge -4, SMILES NC(=O)C1=CN([C@@H]2O[C@H](COP(=O)([O-])OP(=O)([O-])OC[C@H]3O[C@@H](N4C=NC5=C4N=CN=C5N)[C@H](OP(=O)([O-])[O-])[C@@H]3O)[C@@H](O)[C@H]2O)C=CC1
- NADP(+) (MNXM5; chebi:58349), C21H25N7O17P3, charge -3, SMILES NC(=O)C1=CC=C[N+]([C@@H]2O[C@H](COP(=O)([O-])OP(=O)([O-])OC[C@H]3O[C@@H](N4C=NC5=C4N=CN=C5N)[C@H](OP(=O)([O-])[O-])[C@@H]3O)[C@@H](O)[C@H]2O)=C1
- prostaglandin E2 (MNXM661; chebi:606564), C20H31O5, charge -1, SMILES CCCCC[C@H](O)/C=C/[C@H]1[C@H](O)CC(=O)[C@@H]1C/C=C\CCCC(=O)[O-]

The same reaction in each source database:
- MetaCyc: prostaglandin E2 + NADP+ => 15-dehydro-prostaglandin E2 + NADPH + H+
- Rhea: prostaglandin E2 + NADP(+) = 15-oxoprostaglandin E2 + NADPH + H(+)
- SABIO-RK: NADP+ + Prostaglandin E2 = H+ + NADPH + (5Z,13E)-11alpha-Hydroxy-9,15-dioxoprost-13-enoate

Names: 15-hydroxyprostaglandin dehydrogenase (NAD(+)); 15-hydroxyprostaglandin dehydrogenase (NADP(+))
EC numbers: 1.1.1.141 (15-hydroxyprostaglandin dehydrogenase (NAD(+))); 1.1.1.197 (15-hydroxyprostaglandin dehydrogenase (NADP(+)))
Source identifiers: MetaCyc RXN-23455, Rhea 63476, SABIO-RK 7998
MetaNetX MNXR133611
